Formaldehyde and Brain Disorders: A Meta-Analysis and Bioinformatics Approach
Formaldehyde and Brain Disorders: A Meta-Analysis and Bioinformatics Approach. Iemaan Rana, et al. Neurotox Res. ;39(3):924-948. PMC8102312, F5

Intersection of folate driven one-carbon pool, formaldehyde cycle, and vitamin B12pathway a. Potential mechanisms underlying formaldehyde-induced neurodegenerative disease and brain cancer b
